Model yeast as a versatile tool to examine the antioxidant and anti-ageing potential of flavonoids, extracted from medicinal plants
Model yeast as a versatile tool to examine the antioxidant and anti-ageing potential of flavonoids, extracted from medicinal plants. Hira Zahoor, et al. Front Pharmacol. 2022;13:980066. PMC9479101, F6

Effect of quercetin, morin and steppogenin treatment in mediating ageing intervention in the model yeast S. cerevisiae is proposed. Possible cross-talks between different cellular pathways during the acetic acid stress response under the control of key transcription factors and modulatory signaling kinase of Tor1-dependent pathway are shown.
